# Cardiolipin synthase (CRD1, YDL142C, UniProt Q07560); also called CLS (part 9 of 13)

Organism: Saccharomyces cerevisiae S288C

## Metabolites
CL(14:0/16:1(11Z)/18:1(9Z)/20:0); CL(14:0/16:1(11Z)/18:1(9Z)/20:1(11Z)); CL(14:0/16:1(11Z)/18:1(9Z)/20:1(13Z)); CL(14:0/16:1(11Z)/18:1(9Z)/22:0); CL(14:0/16:1(11Z)/18:1(9Z)/22:1(11Z)); CL(14:0/16:1(11Z)/18:1(9Z)/22:1(9Z)); CL(14:0/16:1(11Z)/18:1(9Z)/24:0); CL(14:0/16:1(11Z)/18:1(9Z)/24:1(11Z)); CL(14:0/16:1(11Z)/18:1(9Z)/24:1(9Z)); CL(14:0/16:1(11Z)/20:0/20:0); CL(14:0/16:1(11Z)/20:0/20:1(11Z)); CL(14:0/16:1(11Z)/20:0/20:1(13Z)); CL(14:0/16:1(11Z)/20:0/22:0); CL(14:0/16:1(11Z)/20:0/22:1(11Z)); CL(14:0/16:1(11Z)/20:0/22:1(9Z)); CL(14:0/16:1(11Z)/20:1(11Z)/20:1(11Z)); CL(14:0/16:1(11Z)/20:1(11Z)/20:1(13Z)); CL(14:0/16:1(11Z)/20:1(11Z)/22:0); CL(14:0/16:1(11Z)/20:1(11Z)/22:1(11Z)); CL(14:0/16:1(11Z)/20:1(11Z)/22:1(9Z)); CL(14:0/16:1(11Z)/20:1(13Z)/20:1(11Z)); CL(14:0/16:1(11Z)/20:1(13Z)/20:1(13Z)); CL(14:0/16:1(11Z)/20:1(13Z)/22:0); CL(14:0/16:1(11Z)/20:1(13Z)/22:1(11Z)); CL(14:0/16:1(11Z)/20:1(13Z)/22:1(9Z)); CL(14:0/16:1(9Z)/14:0/16:1(11Z)); CL(14:0/16:1(9Z)/14:0/16:1(9Z)); CL(14:0/16:1(9Z)/16:1(11Z)/16:1(11Z)); CL(14:0/16:1(9Z)/16:1(11Z)/16:1(9Z)); CL(14:0/16:1(9Z)/16:1(11Z)/18:0); CL(14:0/16:1(9Z)/16:1(11Z)/18:1(11Z)); CL(14:0/16:1(9Z)/16:1(11Z)/18:1(9Z)); CL(14:0/16:1(9Z)/16:1(11Z)/20:0); CL(14:0/16:1(9Z)/16:1(11Z)/20:1(11Z)); CL(14:0/16:1(9Z)/16:1(11Z)/20:1(13Z)); CL(14:0/16:1(9Z)/16:1(11Z)/22:0); CL(14:0/16:1(9Z)/16:1(11Z)/22:1(11Z)); CL(14:0/16:1(9Z)/16:1(11Z)/22:1(9Z)); CL(14:0/16:1(9Z)/16:1(11Z)/24:0); CL(14:0/16:1(9Z)/16:1(11Z)/24:1(11Z)); CL(14:0/16:1(9Z)/16:1(11Z)/24:1(9Z)); CL(14:0/16:1(9Z)/16:1(11Z)/26:0); CL(14:0/16:1(9Z)/16:1(11Z)/26:1(11Z)); CL(14:0/16:1(9Z)/16:1(11Z)/26:1(9Z)); CL(14:0/16:1(9Z)/16:1(9Z)/16:1(11Z)); CL(14:0/16:1(9Z)/16:1(9Z)/16:1(9Z)); CL(14:0/16:1(9Z)/16:1(9Z)/18:0); CL(14:0/16:1(9Z)/16:1(9Z)/18:1(11Z)); CL(14:0/16:1(9Z)/16:1(9Z)/18:1(9Z)); CL(14:0/16:1(9Z)/16:1(9Z)/20:0); CL(14:0/16:1(9Z)/16:1(9Z)/20:1(11Z)); CL(14:0/16:1(9Z)/16:1(9Z)/20:1(13Z)); CL(14:0/16:1(9Z)/16:1(9Z)/22:0); CL(14:0/16:1(9Z)/16:1(9Z)/22:1(11Z)); CL(14:0/16:1(9Z)/16:1(9Z)/22:1(9Z)); CL(14:0/16:1(9Z)/16:1(9Z)/24:0); CL(14:0/16:1(9Z)/16:1(9Z)/24:1(11Z)); CL(14:0/16:1(9Z)/16:1(9Z)/24:1(9Z)); CL(14:0/16:1(9Z)/16:1(9Z)/26:0); CL(14:0/16:1(9Z)/16:1(9Z)/26:1(11Z)); CL(14:0/16:1(9Z)/16:1(9Z)/26:1(9Z)); CL(14:0/16:1(9Z)/18:0/18:0); CL(14:0/16:1(9Z)/18:0/18:1(11Z)); CL(14:0/16:1(9Z)/18:0/18:1(9Z)); CL(14:0/16:1(9Z)/18:0/20:0); CL(14:0/16:1(9Z)/18:0/20:1(11Z)); CL(14:0/16:1(9Z)/18:0/20:1(13Z)); CL(14:0/16:1(9Z)/18:0/22:0); CL(14:0/16:1(9Z)/18:0/22:1(11Z)); CL(14:0/16:1(9Z)/18:0/22:1(9Z)); CL(14:0/16:1(9Z)/18:0/24:0); CL(14:0/16:1(9Z)/18:0/24:1(11Z)); CL(14:0/16:1(9Z)/18:0/24:1(9Z)); CL(14:0/16:1(9Z)/18:1(11Z)/18:1(11Z)); CL(14:0/16:1(9Z)/18:1(11Z)/18:1(9Z)); CL(14:0/16:1(9Z)/18:1(11Z)/20:0); CL(14:0/16:1(9Z)/18:1(11Z)/20:1(11Z)); CL(14:0/16:1(9Z)/18:1(11Z)/20:1(13Z)); CL(14:0/16:1(9Z)/18:1(11Z)/22:0); CL(14:0/16:1(9Z)/18:1(11Z)/22:1(11Z)); CL(14:0/16:1(9Z)/18:1(11Z)/22:1(9Z)); CL(14:0/16:1(9Z)/18:1(11Z)/24:0); CL(14:0/16:1(9Z)/18:1(11Z)/24:1(11Z)); CL(14:0/16:1(9Z)/18:1(11Z)/24:1(9Z)); CL(14:0/16:1(9Z)/18:1(9Z)/18:1(11Z)); CL(14:0/16:1(9Z)/18:1(9Z)/18:1(9Z)); CL(14:0/16:1(9Z)/18:1(9Z)/20:0); CL(14:0/16:1(9Z)/18:1(9Z)/20:1(11Z)); CL(14:0/16:1(9Z)/18:1(9Z)/20:1(13Z)); CL(14:0/16:1(9Z)/18:1(9Z)/22:0); CL(14:0/16:1(9Z)/18:1(9Z)/22:1(11Z)); CL(14:0/16:1(9Z)/18:1(9Z)/22:1(9Z)); CL(14:0/16:1(9Z)/18:1(9Z)/24:0); CL(14:0/16:1(9Z)/18:1(9Z)/24:1(11Z)); CL(14:0/16:1(9Z)/18:1(9Z)/24:1(9Z)); CL(14:0/16:1(9Z)/20:0/20:0); CL(14:0/16:1(9Z)/20:0/20:1(11Z)); CL(14:0/16:1(9Z)/20:0/20:1(13Z)); CL(14:0/16:1(9Z)/20:0/22:0); CL(14:0/16:1(9Z)/20:0/22:1(11Z)); CL(14:0/16:1(9Z)/20:0/22:1(9Z)); CL(14:0/16:1(9Z)/20:1(11Z)/20:1(11Z)); CL(14:0/16:1(9Z)/20:1(11Z)/20:1(13Z)); CL(14:0/16:1(9Z)/20:1(11Z)/22:0); CL(14:0/16:1(9Z)/20:1(11Z)/22:1(11Z)); CL(14:0/16:1(9Z)/20:1(11Z)/22:1(9Z)); CL(14:0/16:1(9Z)/20:1(13Z)/20:1(11Z)); CL(14:0/16:1(9Z)/20:1(13Z)/20:1(13Z)); CL(14:0/16:1(9Z)/20:1(13Z)/22:0); CL(14:0/16:1(9Z)/20:1(13Z)/22:1(11Z)); CL(14:0/16:1(9Z)/20:1(13Z)/22:1(9Z)); CL(14:0/18:0/14:0/18:0); CL(14:0/18:0/18:0/18:0); CL(14:0/18:0/18:0/18:1(11Z)); CL(14:0/18:0/18:0/18:1(9Z)); CL(14:0/18:0/18:0/20:0); CL(14:0/18:0/18:0/20:1(11Z)); CL(14:0/18:0/18:0/20:1(13Z)); CL(14:0/18:0/18:0/22:0); CL(14:0/18:0/18:0/22:1(11Z)); CL(14:0/18:0/18:0/22:1(9Z)); CL(14:0/18:0/18:1(11Z)/18:1(11Z)); CL(14:0/18:0/18:1(11Z)/18:1(9Z)); CL(14:0/18:0/18:1(11Z)/20:0); CL(14:0/18:0/18:1(11Z)/20:1(11Z)); CL(14:0/18:0/18:1(11Z)/20:1(13Z)); CL(14:0/18:0/18:1(11Z)/22:0); CL(14:0/18:0/18:1(11Z)/22:1(11Z)); CL(14:0/18:0/18:1(11Z)/22:1(9Z)); CL(14:0/18:0/18:1(9Z)/18:1(11Z)); CL(14:0/18:0/18:1(9Z)/18:1(9Z)); CL(14:0/18:0/18:1(9Z)/20:0); CL(14:0/18:0/18:1(9Z)/20:1(11Z)); CL(14:0/18:0/18:1(9Z)/20:1(13Z)); CL(14:0/18:0/18:1(9Z)/22:0); CL(14:0/18:0/18:1(9Z)/22:1(11Z)); CL(14:0/18:0/18:1(9Z)/22:1(9Z)); CL(14:0/18:0/20:0/20:0); CL(14:0/18:0/20:0/20:1(11Z)); CL(14:0/18:0/20:0/20:1(13Z)); CL(14:0/18:0/20:1(11Z)/20:1(11Z)); CL(14:0/18:0/20:1(11Z)/20:1(13Z)); CL(14:0/18:0/20:1(13Z)/20:1(11Z)); CL(14:0/18:0/20:1(13Z)/20:1(13Z)); CL(14:0/18:1(11Z)/14:0/18:1(11Z)); CL(14:0/18:1(11Z)/14:0/18:1(9Z)); CL(14:0/18:1(11Z)/18:1(11Z)/18:1(11Z)); CL(14:0/18:1(11Z)/18:1(11Z)/18:1(9Z)); CL(14:0/18:1(11Z)/18:1(11Z)/20:0); CL(14:0/18:1(11Z)/18:1(11Z)/20:1(11Z)); CL(14:0/18:1(11Z)/18:1(11Z)/20:1(13Z)); CL(14:0/18:1(11Z)/18:1(11Z)/22:0); CL(14:0/18:1(11Z)/18:1(11Z)/22:1(11Z)); CL(14:0/18:1(11Z)/18:1(11Z)/22:1(9Z)); CL(14:0/18:1(11Z)/18:1(9Z)/18:1(11Z)); CL(14:0/18:1(11Z)/18:1(9Z)/18:1(9Z)); CL(14:0/18:1(11Z)/18:1(9Z)/20:0); CL(14:0/18:1(11Z)/18:1(9Z)/20:1(11Z)); CL(14:0/18:1(11Z)/18:1(9Z)/20:1(13Z)); CL(14:0/18:1(11Z)/18:1(9Z)/22:0); CL(14:0/18:1(11Z)/18:1(9Z)/22:1(11Z)); CL(14:0/18:1(11Z)/18:1(9Z)/22:1(9Z)); CL(14:0/18:1(11Z)/20:0/20:0); CL(14:0/18:1(11Z)/20:0/20:1(11Z)); CL(14:0/18:1(11Z)/20:0/20:1(13Z)); CL(14:0/18:1(11Z)/20:1(11Z)/20:1(11Z)); CL(14:0/18:1(11Z)/20:1(11Z)/20:1(13Z)); CL(14:0/18:1(11Z)/20:1(13Z)/20:1(11Z)); CL(14:0/18:1(11Z)/20:1(13Z)/20:1(13Z)); CL(14:0/18:1(9Z)/14:0/18:1(11Z)); CL(14:0/18:1(9Z)/14:0/18:1(9Z)); CL(14:0/18:1(9Z)/18:1(11Z)/18:1(11Z)); CL(14:0/18:1(9Z)/18:1(11Z)/18:1(9Z)); CL(14:0/18:1(9Z)/18:1(11Z)/20:0); CL(14:0/18:1(9Z)/18:1(11Z)/20:1(11Z)); CL(14:0/18:1(9Z)/18:1(11Z)/20:1(13Z)); CL(14:0/18:1(9Z)/18:1(11Z)/22:0); CL(14:0/18:1(9Z)/18:1(11Z)/22:1(11Z)); CL(14:0/18:1(9Z)/18:1(11Z)/22:1(9Z)); CL(14:0/18:1(9Z)/18:1(9Z)/18:1(11Z)); CL(14:0/18:1(9Z)/18:1(9Z)/18:1(9Z)); CL(14:0/18:1(9Z)/18:1(9Z)/20:0); CL(14:0/18:1(9Z)/18:1(9Z)/20:1(11Z)); CL(14:0/18:1(9Z)/18:1(9Z)/20:1(13Z)); CL(14:0/18:1(9Z)/18:1(9Z)/22:0); CL(14:0/18:1(9Z)/18:1(9Z)/22:1(11Z)); CL(14:0/18:1(9Z)/18:1(9Z)/22:1(9Z)); CL(14:0/18:1(9Z)/20:0/20:0); CL(14:0/18:1(9Z)/20:0/20:1(11Z)); CL(14:0/18:1(9Z)/20:0/20:1(13Z)); CL(14:0/18:1(9Z)/20:1(11Z)/20:1(11Z)); CL(14:0/18:1(9Z)/20:1(11Z)/20:1(13Z)); CL(14:0/18:1(9Z)/20:1(13Z)/20:1(11Z)); CL(14:0/18:1(9Z)/20:1(13Z)/20:1(13Z)); CL(14:0/20:0/14:0/20:0); CL(14:0/20:1(11Z)/14:0/20:1(11Z)); CL(14:0/20:1(11Z)/14:0/20:1(13Z)); CL(14:0/20:1(13Z)/14:0/20:1(11Z)); CL(14:0/20:1(13Z)/14:0/20:1(13Z)); CL(14:0/22:0/14:0/22:0); CL(14:0/22:1(11Z)/14:0/22:1(11Z)); CL(14:0/22:1(11Z)/14:0/22:1(9Z)); CL(14:0/22:1(9Z)/14:0/22:1(11Z)); CL(14:0/22:1(9Z)/14:0/22:1(9Z)); CL(14:1(11Z)/14:1(11Z)/14:1(11Z)/18:0); CL(14:1(11Z)/14:1(11Z)/14:1(11Z)/18:1(11Z)); CL(14:1(11Z)/14:1(11Z)/14:1(11Z)/18:1(9Z)); CL(14:1(11Z)/14:1(11Z)/14:1(11Z)/20:0); CL(14:1(11Z)/14:1(11Z)/14:1(11Z)/20:1(11Z)); CL(14:1(11Z)/14:1(11Z)/14:1(11Z)/20:1(13Z)); CL(14:1(11Z)/14:1(11Z)/14:1(11Z)/22:0); CL(14:1(11Z)/14:1(11Z)/14:1(11Z)/22:1(11Z)); CL(14:1(11Z)/14:1(11Z)/14:1(11Z)/22:1(9Z)); CL(14:1(11Z)/14:1(11Z)/14:1(11Z)/24:0); CL(14:1(11Z)/14:1(11Z)/14:1(11Z)/24:1(11Z)); CL(14:1(11Z)/14:1(11Z)/14:1(11Z)/24:1(9Z)); CL(14:1(11Z)/14:1(11Z)/14:1(11Z)/26:0); CL(14:1(11Z)/14:1(11Z)/14:1(11Z)/26:1(11Z)); CL(14:1(11Z)/14:1(11Z)/14:1(11Z)/26:1(9Z)); CL(14:1(11Z)/14:1(11Z)/14:1(11Z)/28:0); CL(14:1(11Z)/14:1(11Z)/14:1(11Z)/28:1(11Z)); CL(14:1(11Z)/14:1(11Z)/14:1(11Z)/28:1(9Z)); CL(14:1(11Z)/14:1(11Z)/14:1(11Z)/30:0); CL(14:1(11Z)/14:1(11Z)/14:1(9Z)/18:0); CL(14:1(11Z)/14:1(11Z)/14:1(9Z)/18:1(11Z)); CL(14:1(11Z)/14:1(11Z)/14:1(9Z)/18:1(9Z)); CL(14:1(11Z)/14:1(11Z)/14:1(9Z)/20:0); CL(14:1(11Z)/14:1(11Z)/14:1(9Z)/20:1(11Z)); CL(14:1(11Z)/14:1(11Z)/14:1(9Z)/20:1(13Z)); CL(14:1(11Z)/14:1(11Z)/14:1(9Z)/22:0); CL(14:1(11Z)/14:1(11Z)/14:1(9Z)/22:1(11Z)); CL(14:1(11Z)/14:1(11Z)/14:1(9Z)/22:1(9Z)); CL(14:1(11Z)/14:1(11Z)/14:1(9Z)/24:0); CL(14:1(11Z)/14:1(11Z)/14:1(9Z)/24:1(11Z)); CL(14:1(11Z)/14:1(11Z)/14:1(9Z)/24:1(9Z)); CL(14:1(11Z)/14:1(11Z)/14:1(9Z)/26:0); CL(14:1(11Z)/14:1(11Z)/14:1(9Z)/26:1(11Z)); CL(14:1(11Z)/14:1(11Z)/14:1(9Z)/26:1(9Z)); CL(14:1(11Z)/14:1(11Z)/14:1(9Z)/28:0); CL(14:1(11Z)/14:1(11Z)/14:1(9Z)/28:1(11Z)); CL(14:1(11Z)/14:1(11Z)/14:1(9Z)/28:1(9Z)); CL(14:1(11Z)/14:1(11Z)/14:1(9Z)/30:0); CL(14:1(11Z)/14:1(11Z)/15:0/23:1(11Z)); CL(14:1(11Z)/14:1(11Z)/15:0/23:1(9Z)); CL(14:1(11Z)/14:1(11Z)/15:0/25:0); CL(14:1(11Z)/14:1(11Z)/15:0/25:1(11Z)); CL(14:1(11Z)/14:1(11Z)/15:0/25:1(9Z)); CL(14:1(11Z)/14:1(11Z)/15:0/27:0); CL(14:1(11Z)/14:1(11Z)/15:0/27:1(11Z)); CL(14:1(11Z)/14:1(11Z)/15:0/27:1(9Z)); CL(14:1(11Z)/14:1(11Z)/15:0/29:0); CL(14:1(11Z)/14:1(11Z)/15:1(11Z)/23:1(11Z)); CL(14:1(11Z)/14:1(11Z)/15:1(11Z)/23:1(9Z)); CL(14:1(11Z)/14:1(11Z)/15:1(11Z)/25:0); CL(14:1(11Z)/14:1(11Z)/15:1(11Z)/25:1(11Z)); CL(14:1(11Z)/14:1(11Z)/15:1(11Z)/25:1(9Z)); CL(14:1(11Z)/14:1(11Z)/15:1(11Z)/27:0); CL(14:1(11Z)/14:1(11Z)/15:1(11Z)/27:1(11Z)); CL(14:1(11Z)/14:1(11Z)/15:1(11Z)/27:1(9Z)); CL(14:1(11Z)/14:1(11Z)/15:1(11Z)/29:0); CL(14:1(11Z)/14:1(11Z)/15:1(9Z)/23:1(11Z)); CL(14:1(11Z)/14:1(11Z)/15:1(9Z)/23:1(9Z)); CL(14:1(11Z)/14:1(11Z)/15:1(9Z)/25:0); CL(14:1(11Z)/14:1(11Z)/15:1(9Z)/25:1(11Z)); CL(14:1(11Z)/14:1(11Z)/15:1(9Z)/25:1(9Z)); CL(14:1(11Z)/14:1(11Z)/15:1(9Z)/27:0); CL(14:1(11Z)/14:1(11Z)/15:1(9Z)/27:1(11Z)); CL(14:1(11Z)/14:1(11Z)/15:1(9Z)/27:1(9Z)); CL(14:1(11Z)/14:1(11Z)/15:1(9Z)/29:0); CL(14:1(11Z)/14:1(11Z)/16:0/16:1(11Z)); CL(14:1(11Z)/14:1(11Z)/16:0/16:1(9Z)); CL(14:1(11Z)/14:1(11Z)/16:0/18:0); CL(14:1(11Z)/14:1(11Z)/16:0/18:1(11Z)); CL(14:1(11Z)/14:1(11Z)/16:0/18:1(9Z)); CL(14:1(11Z)/14:1(11Z)/16:0/20:0); CL(14:1(11Z)/14:1(11Z)/16:0/20:1(11Z)); CL(14:1(11Z)/14:1(11Z)/16:0/20:1(13Z)); CL(14:1(11Z)/14:1(11Z)/16:0/22:0); CL(14:1(11Z)/14:1(11Z)/16:0/22:1(11Z)); CL(14:1(11Z)/14:1(11Z)/16:0/22:1(9Z)); CL(14:1(11Z)/14:1(11Z)/16:0/24:0); CL(14:1(11Z)/14:1(11Z)/16:0/24:1(11Z)); CL(14:1(11Z)/14:1(11Z)/16:0/24:1(9Z)); CL(14:1(11Z)/14:1(11Z)/16:0/26:0); CL(14:1(11Z)/14:1(11Z)/16:0/26:1(11Z)); CL(14:1(11Z)/14:1(11Z)/16:0/26:1(9Z)); CL(14:1(11Z)/14:1(11Z)/16:0/28:0); CL(14:1(11Z)/14:1(11Z)/16:0/28:1(11Z)); CL(14:1(11Z)/14:1(11Z)/16:0/28:1(9Z)); CL(14:1(11Z)/14:1(11Z)/16:1(11Z)/18:0); CL(14:1(11Z)/14:1(11Z)/16:1(11Z)/18:1(11Z)); CL(14:1(11Z)/14:1(11Z)/16:1(11Z)/18:1(9Z)); CL(14:1(11Z)/14:1(11Z)/16:1(11Z)/20:0); CL(14:1(11Z)/14:1(11Z)/16:1(11Z)/20:1(11Z)); CL(14:1(11Z)/14:1(11Z)/16:1(11Z)/20:1(13Z)); CL(14:1(11Z)/14:1(11Z)/16:1(11Z)/22:0); CL(14:1(11Z)/14:1(11Z)/16:1(11Z)/22:1(11Z)); CL(14:1(11Z)/14:1(11Z)/16:1(11Z)/22:1(9Z)); CL(14:1(11Z)/14:1(11Z)/16:1(11Z)/24:0); CL(14:1(11Z)/14:1(11Z)/16:1(11Z)/24:1(11Z)); CL(14:1(11Z)/14:1(11Z)/16:1(11Z)/24:1(9Z)); CL(14:1(11Z)/14:1(11Z)/16:1(11Z)/26:0); CL(14:1(11Z)/14:1(11Z)/16:1(11Z)/26:1(11Z)); CL(14:1(11Z)/14:1(11Z)/16:1(11Z)/26:1(9Z)); CL(14:1(11Z)/14:1(11Z)/16:1(11Z)/28:0); CL(14:1(11Z)/14:1(11Z)/16:1(11Z)/28:1(11Z)); CL(14:1(11Z)/14:1(11Z)/16:1(11Z)/28:1(9Z)); CL(14:1(11Z)/14:1(11Z)/16:1(9Z)/18:0); CL(14:1(11Z)/14:1(11Z)/16:1(9Z)/18:1(11Z)); CL(14:1(11Z)/14:1(11Z)/16:1(9Z)/18:1(9Z)); CL(14:1(11Z)/14:1(11Z)/16:1(9Z)/20:0); CL(14:1(11Z)/14:1(11Z)/16:1(9Z)/20:1(11Z)); CL(14:1(11Z)/14:1(11Z)/16:1(9Z)/20:1(13Z)); CL(14:1(11Z)/14:1(11Z)/16:1(9Z)/22:0); CL(14:1(11Z)/14:1(11Z)/16:1(9Z)/22:1(11Z)); CL(14:1(11Z)/14:1(11Z)/16:1(9Z)/22:1(9Z)); CL(14:1(11Z)/14:1(11Z)/16:1(9Z)/24:0); CL(14:1(11Z)/14:1(11Z)/16:1(9Z)/24:1(11Z)); CL(14:1(11Z)/14:1(11Z)/16:1(9Z)/24:1(9Z)); CL(14:1(11Z)/14:1(11Z)/16:1(9Z)/26:0); CL(14:1(11Z)/14:1(11Z)/16:1(9Z)/26:1(11Z)); CL(14:1(11Z)/14:1(11Z)/16:1(9Z)/26:1(9Z)); CL(14:1(11Z)/14:1(11Z)/16:1(9Z)/28:0); CL(14:1(11Z)/14:1(11Z)/16:1(9Z)/28:1(11Z)); CL(14:1(11Z)/14:1(11Z)/16:1(9Z)/28:1(9Z)); CL(14:1(11Z)/14:1(11Z)/18:0/18:1(11Z)); CL(14:1(11Z)/14:1(11Z)/18:0/18:1(9Z)); CL(14:1(11Z)/14:1(11Z)/18:0/20:0); CL(14:1(11Z)/14:1(11Z)/18:0/20:1(11Z)); CL(14:1(11Z)/14:1(11Z)/18:0/20:1(13Z)); CL(14:1(11Z)/14:1(11Z)/18:0/22:0); CL(14:1(11Z)/14:1(11Z)/18:0/22:1(11Z)); CL(14:1(11Z)/14:1(11Z)/18:0/22:1(9Z)); CL(14:1(11Z)/14:1(11Z)/18:0/24:0); CL(14:1(11Z)/14:1(11Z)/18:0/24:1(11Z)); CL(14:1(11Z)/14:1(11Z)/18:0/24:1(9Z)); CL(14:1(11Z)/14:1(11Z)/18:0/26:0); CL(14:1(11Z)/14:1(11Z)/18:0/26:1(11Z)); CL(14:1(11Z)/14:1(11Z)/18:0/26:1(9Z)); CL(14:1(11Z)/14:1(11Z)/18:1(11Z)/20:0); CL(14:1(11Z)/14:1(11Z)/18:1(11Z)/20:1(11Z)); CL(14:1(11Z)/14:1(11Z)/18:1(11Z)/20:1(13Z)); CL(14:1(11Z)/14:1(11Z)/18:1(11Z)/22:0); CL(14:1(11Z)/14:1(11Z)/18:1(11Z)/22:1(11Z)); CL(14:1(11Z)/14:1(11Z)/18:1(11Z)/22:1(9Z)); CL(14:1(11Z)/14:1(11Z)/18:1(11Z)/24:0); CL(14:1(11Z)/14:1(11Z)/18:1(11Z)/24:1(11Z)); CL(14:1(11Z)/14:1(11Z)/18:1(11Z)/24:1(9Z)); CL(14:1(11Z)/14:1(11Z)/18:1(11Z)/26:0); CL(14:1(11Z)/14:1(11Z)/18:1(11Z)/26:1(11Z)); CL(14:1(11Z)/14:1(11Z)/18:1(11Z)/26:1(9Z)); CL(14:1(11Z)/14:1(11Z)/18:1(9Z)/20:0); CL(14:1(11Z)/14:1(11Z)/18:1(9Z)/20:1(11Z)); CL(14:1(11Z)/14:1(11Z)/18:1(9Z)/20:1(13Z)); CL(14:1(11Z)/14:1(11Z)/18:1(9Z)/22:0); CL(14:1(11Z)/14:1(11Z)/18:1(9Z)/22:1(11Z)); CL(14:1(11Z)/14:1(11Z)/18:1(9Z)/22:1(9Z)); CL(14:1(11Z)/14:1(11Z)/18:1(9Z)/24:0); CL(14:1(11Z)/14:1(11Z)/18:1(9Z)/24:1(11Z)); CL(14:1(11Z)/14:1(11Z)/18:1(9Z)/24:1(9Z)); CL(14:1(11Z)/14:1(11Z)/18:1(9Z)/26:0); CL(14:1(11Z)/14:1(11Z)/18:1(9Z)/26:1(11Z)); CL(14:1(11Z)/14:1(11Z)/18:1(9Z)/26:1(9Z)); CL(14:1(11Z)/14:1(11Z)/20:0/20:1(11Z)); CL(14:1(11Z)/14:1(11Z)/20:0/20:1(13Z)); CL(14:1(11Z)/14:1(11Z)/20:0/22:0); CL(14:1(11Z)/14:1(11Z)/20:0/22:1(11Z)); CL(14:1(11Z)/14:1(11Z)/20:0/22:1(9Z)); CL(14:1(11Z)/14:1(11Z)/20:0/24:0); CL(14:1(11Z)/14:1(11Z)/20:0/24:1(11Z)); CL(14:1(11Z)/14:1(11Z)/20:0/24:1(9Z)); CL(14:1(11Z)/14:1(11Z)/20:1(11Z)/22:0); CL(14:1(11Z)/14:1(11Z)/20:1(11Z)/22:1(11Z)); CL(14:1(11Z)/14:1(11Z)/20:1(11Z)/22:1(9Z)); CL(14:1(11Z)/14:1(11Z)/20:1(11Z)/24:0); CL(14:1(11Z)/14:1(11Z)/20:1(11Z)/24:1(11Z)); CL(14:1(11Z)/14:1(11Z)/20:1(11Z)/24:1(9Z)); CL(14:1(11Z)/14:1(11Z)/20:1(13Z)/22:0); CL(14:1(11Z)/14:1(11Z)/20:1(13Z)/22:1(11Z)); CL(14:1(11Z)/14:1(11Z)/20:1(13Z)/22:1(9Z)); CL(14:1(11Z)/14:1(11Z)/20:1(13Z)/24:0); CL(14:1(11Z)/14:1(11Z)/20:1(13Z)/24:1(11Z)); CL(14:1(11Z)/14:1(11Z)/20:1(13Z)/24:1(9Z)); CL(14:1(11Z)/14:1(11Z)/22:0/22:1(11Z)); CL(14:1(11Z)/14:1(11Z)/22:0/22:1(9Z)); CL(14:1(11Z)/14:1(9Z)/14:1(11Z)/18:0); CL(14:1(11Z)/14:1(9Z)/14:1(11Z)/18:1(11Z)); CL(14:1(11Z)/14:1(9Z)/14:1(11Z)/18:1(9Z)); CL(14:1(11Z)/14:1(9Z)/14:1(11Z)/20:0); CL(14:1(11Z)/14:1(9Z)/14:1(11Z)/20:1(11Z)); CL(14:1(11Z)/14:1(9Z)/14:1(11Z)/20:1(13Z)); CL(14:1(11Z)/14:1(9Z)/14:1(11Z)/22:0); CL(14:1(11Z)/14:1(9Z)/14:1(11Z)/22:1(11Z)); CL(14:1(11Z)/14:1(9Z)/14:1(11Z)/22:1(9Z)); CL(14:1(11Z)/14:1(9Z)/14:1(11Z)/24:0); CL(14:1(11Z)/14:1(9Z)/14:1(11Z)/24:1(11Z)); CL(14:1(11Z)/14:1(9Z)/14:1(11Z)/24:1(9Z)); CL(14:1(11Z)/14:1(9Z)/14:1(11Z)/26:0); CL(14:1(11Z)/14:1(9Z)/14:1(11Z)/26:1(11Z)); CL(14:1(11Z)/14:1(9Z)/14:1(11Z)/26:1(9Z)); CL(14:1(11Z)/14:1(9Z)/14:1(11Z)/28:0); CL(14:1(11Z)/14:1(9Z)/14:1(11Z)/28:1(11Z)); CL(14:1(11Z)/14:1(9Z)/14:1(11Z)/28:1(9Z)); CL(14:1(11Z)/14:1(9Z)/14:1(11Z)/30:0); CL(14:1(11Z)/14:1(9Z)/14:1(9Z)/18:0); CL(14:1(11Z)/14:1(9Z)/14:1(9Z)/18:1(11Z)); CL(14:1(11Z)/14:1(9Z)/14:1(9Z)/18:1(9Z)); CL(14:1(11Z)/14:1(9Z)/14:1(9Z)/20:0); CL(14:1(11Z)/14:1(9Z)/14:1(9Z)/20:1(11Z)); CL(14:1(11Z)/14:1(9Z)/14:1(9Z)/20:1(13Z)); CL(14:1(11Z)/14:1(9Z)/14:1(9Z)/22:0); CL(14:1(11Z)/14:1(9Z)/14:1(9Z)/22:1(11Z)); CL(14:1(11Z)/14:1(9Z)/14:1(9Z)/22:1(9Z)); CL(14:1(11Z)/14:1(9Z)/14:1(9Z)/24:0); CL(14:1(11Z)/14:1(9Z)/14:1(9Z)/24:1(11Z)); CL(14:1(11Z)/14:1(9Z)/14:1(9Z)/24:1(9Z)); CL(14:1(11Z)/14:1(9Z)/14:1(9Z)/26:0); CL(14:1(11Z)/14:1(9Z)/14:1(9Z)/26:1(11Z)); CL(14:1(11Z)/14:1(9Z)/14:1(9Z)/26:1(9Z)); CL(14:1(11Z)/14:1(9Z)/14:1(9Z)/28:0); CL(14:1(11Z)/14:1(9Z)/14:1(9Z)/28:1(11Z)); CL(14:1(11Z)/14:1(9Z)/14:1(9Z)/28:1(9Z)); CL(14:1(11Z)/14:1(9Z)/14:1(9Z)/30:0); CL(14:1(11Z)/14:1(9Z)/15:0/23:1(11Z)); CL(14:1(11Z)/14:1(9Z)/15:0/23:1(9Z)); CL(14:1(11Z)/14:1(9Z)/15:0/25:0); CL(14:1(11Z)/14:1(9Z)/15:0/25:1(11Z)); CL(14:1(11Z)/14:1(9Z)/15:0/25:1(9Z)); CL(14:1(11Z)/14:1(9Z)/15:0/27:0); CL(14:1(11Z)/14:1(9Z)/15:0/27:1(11Z)); CL(14:1(11Z)/14:1(9Z)/15:0/27:1(9Z)); CL(14:1(11Z)/14:1(9Z)/15:0/29:0); CL(14:1(11Z)/14:1(9Z)/15:1(11Z)/23:1(11Z)); CL(14:1(11Z)/14:1(9Z)/15:1(11Z)/23:1(9Z)); CL(14:1(11Z)/14:1(9Z)/15:1(11Z)/25:0); CL(14:1(11Z)/14:1(9Z)/15:1(11Z)/25:1(11Z)); CL(14:1(11Z)/14:1(9Z)/15:1(11Z)/25:1(9Z)); CL(14:1(11Z)/14:1(9Z)/15:1(11Z)/27:0); CL(14:1(11Z)/14:1(9Z)/15:1(11Z)/27:1(11Z)); CL(14:1(11Z)/14:1(9Z)/15:1(11Z)/27:1(9Z)); CL(14:1(11Z)/14:1(9Z)/15:1(11Z)/29:0); CL(14:1(11Z)/14:1(9Z)/15:1(9Z)/23:1(11Z)); CL(14:1(11Z)/14:1(9Z)/15:1(9Z)/23:1(9Z)); CL(14:1(11Z)/14:1(9Z)/15:1(9Z)/25:0); CL(14:1(11Z)/14:1(9Z)/15:1(9Z)/25:1(11Z)); CL(14:1(11Z)/14:1(9Z)/15:1(9Z)/25:1(9Z)); CL(14:1(11Z)/14:1(9Z)/15:1(9Z)/27:0); CL(14:1(11Z)/14:1(9Z)/15:1(9Z)/27:1(11Z)); CL(14:1(11Z)/14:1(9Z)/15:1(9Z)/27:1(9Z)); CL(14:1(11Z)/14:1(9Z)/15:1(9Z)/29:0); CL(14:1(11Z)/14:1(9Z)/16:0/16:1(11Z)); CL(14:1(11Z)/14:1(9Z)/16:0/16:1(9Z)); CL(14:1(11Z)/14:1(9Z)/16:0/18:0); CL(14:1(11Z)/14:1(9Z)/16:0/18:1(11Z)); CL(14:1(11Z)/14:1(9Z)/16:0/18:1(9Z)); CL(14:1(11Z)/14:1(9Z)/16:0/20:0); CL(14:1(11Z)/14:1(9Z)/16:0/20:1(11Z)); CL(14:1(11Z)/14:1(9Z)/16:0/20:1(13Z)); CL(14:1(11Z)/14:1(9Z)/16:0/22:0); CL(14:1(11Z)/14:1(9Z)/16:0/22:1(11Z)); CL(14:1(11Z)/14:1(9Z)/16:0/22:1(9Z)); CL(14:1(11Z)/14:1(9Z)/16:0/24:0); CL(14:1(11Z)/14:1(9Z)/16:0/24:1(11Z)); CL(14:1(11Z)/14:1(9Z)/16:0/24:1(9Z)); CL(14:1(11Z)/14:1(9Z)/16:0/26:0); CL(14:1(11Z)/14:1(9Z)/16:0/26:1(11Z)); CL(14:1(11Z)/14:1(9Z)/16:0/26:1(9Z)); CL(14:1(11Z)/14:1(9Z)/16:0/28:0); CL(14:1(11Z)/14:1(9Z)/16:0/28:1(11Z)); CL(14:1(11Z)/14:1(9Z)/16:0/28:1(9Z)); CL(14:1(11Z)/14:1(9Z)/16:1(11Z)/18:0); CL(14:1(11Z)/14:1(9Z)/16:1(11Z)/18:1(11Z)); CL(14:1(11Z)/14:1(9Z)/16:1(11Z)/18:1(9Z)); CL(14:1(11Z)/14:1(9Z)/16:1(11Z)/20:0); CL(14:1(11Z)/14:1(9Z)/16:1(11Z)/20:1(11Z)); CL(14:1(11Z)/14:1(9Z)/16:1(11Z)/20:1(13Z)); CL(14:1(11Z)/14:1(9Z)/16:1(11Z)/22:0); CL(14:1(11Z)/14:1(9Z)/16:1(11Z)/22:1(11Z)); CL(14:1(11Z)/14:1(9Z)/16:1(11Z)/22:1(9Z)); CL(14:1(11Z)/14:1(9Z)/16:1(11Z)/24:0); CL(14:1(11Z)/14:1(9Z)/16:1(11Z)/24:1(11Z)); CL(14:1(11Z)/14:1(9Z)/16:1(11Z)/24:1(9Z)); CL(14:1(11Z)/14:1(9Z)/16:1(11Z)/26:0); CL(14:1(11Z)/14:1(9Z)/16:1(11Z)/26:1(11Z)); CL(14:1(11Z)/14:1(9Z)/16:1(11Z)/26:1(9Z)); CL(14:1(11Z)/14:1(9Z)/16:1(11Z)/28:0); CL(14:1(11Z)/14:1(9Z)/16:1(11Z)/28:1(11Z)); CL(14:1(11Z)/14:1(9Z)/16:1(11Z)/28:1(9Z)); CL(14:1(11Z)/14:1(9Z)/16:1(9Z)/18:0); CL(14:1(11Z)/14:1(9Z)/16:1(9Z)/18:1(11Z)); CL(14:1(11Z)/14:1(9Z)/16:1(9Z)/18:1(9Z)); CL(14:1(11Z)/14:1(9Z)/16:1(9Z)/20:0); CL(14:1(11Z)/14:1(9Z)/16:1(9Z)/20:1(11Z)); CL(14:1(11Z)/14:1(9Z)/16:1(9Z)/20:1(13Z)); CL(14:1(11Z)/14:1(9Z)/16:1(9Z)/22:0); CL(14:1(11Z)/14:1(9Z)/16:1(9Z)/22:1(11Z)); CL(14:1(11Z)/14:1(9Z)/16:1(9Z)/22:1(9Z)); CL(14:1(11Z)/14:1(9Z)/16:1(9Z)/24:0); CL(14:1(11Z)/14:1(9Z)/16:1(9Z)/24:1(11Z)); CL(14:1(11Z)/14:1(9Z)/16:1(9Z)/24:1(9Z)); CL(14:1(11Z)/14:1(9Z)/16:1(9Z)/26:0); CL(14:1(11Z)/14:1(9Z)/16:1(9Z)/26:1(11Z)); CL(14:1(11Z)/14:1(9Z)/16:1(9Z)/26:1(9Z)); CL(14:1(11Z)/14:1(9Z)/16:1(9Z)/28:0); CL(14:1(11Z)/14:1(9Z)/16:1(9Z)/28:1(11Z)); CL(14:1(11Z)/14:1(9Z)/16:1(9Z)/28:1(9Z)); CL(14:1(11Z)/14:1(9Z)/18:0/18:1(11Z)); CL(14:1(11Z)/14:1(9Z)/18:0/18:1(9Z)); CL(14:1(11Z)/14:1(9Z)/18:0/20:0); CL(14:1(11Z)/14:1(9Z)/18:0/20:1(11Z)); CL(14:1(11Z)/14:1(9Z)/18:0/20:1(13Z)); CL(14:1(11Z)/14:1(9Z)/18:0/22:0); CL(14:1(11Z)/14:1(9Z)/18:0/22:1(11Z)); CL(14:1(11Z)/14:1(9Z)/18:0/22:1(9Z)); CL(14:1(11Z)/14:1(9Z)/18:0/24:0); CL(14:1(11Z)/14:1(9Z)/18:0/24:1(11Z)); CL(14:1(11Z)/14:1(9Z)/18:0/24:1(9Z)); CL(14:1(11Z)/14:1(9Z)/18:0/26:0); CL(14:1(11Z)/14:1(9Z)/18:0/26:1(11Z)); CL(14:1(11Z)/14:1(9Z)/18:0/26:1(9Z)); CL(14:1(11Z)/14:1(9Z)/18:1(11Z)/20:0); CL(14:1(11Z)/14:1(9Z)/18:1(11Z)/20:1(11Z)); CL(14:1(11Z)/14:1(9Z)/18:1(11Z)/20:1(13Z)); CL(14:1(11Z)/14:1(9Z)/18:1(11Z)/22:0); CL(14:1(11Z)/14:1(9Z)/18:1(11Z)/22:1(11Z)); CL(14:1(11Z)/14:1(9Z)/18:1(11Z)/22:1(9Z)); CL(14:1(11Z)/14:1(9Z)/18:1(11Z)/24:0); CL(14:1(11Z)/14:1(9Z)/18:1(11Z)/24:1(11Z)); CL(14:1(11Z)/14:1(9Z)/18:1(11Z)/24:1(9Z)); CL(14:1(11Z)/14:1(9Z)/18:1(11Z)/26:0); CL(14:1(11Z)/14:1(9Z)/18:1(11Z)/26:1(11Z)); CL(14:1(11Z)/14:1(9Z)/18:1(11Z)/26:1(9Z)); CL(14:1(11Z)/14:1(9Z)/18:1(9Z)/20:0); CL(14:1(11Z)/14:1(9Z)/18:1(9Z)/20:1(11Z)); CL(14:1(11Z)/14:1(9Z)/18:1(9Z)/20:1(13Z)); CL(14:1(11Z)/14:1(9Z)/18:1(9Z)/22:0); CL(14:1(11Z)/14:1(9Z)/18:1(9Z)/22:1(11Z)); CL(14:1(11Z)/14:1(9Z)/18:1(9Z)/22:1(9Z)); CL(14:1(11Z)/14:1(9Z)/18:1(9Z)/24:0); CL(14:1(11Z)/14:1(9Z)/18:1(9Z)/24:1(11Z)); CL(14:1(11Z)/14:1(9Z)/18:1(9Z)/24:1(9Z)); CL(14:1(11Z)/14:1(9Z)/18:1(9Z)/26:0); CL(14:1(11Z)/14:1(9Z)/18:1(9Z)/26:1(11Z)); CL(14:1(11Z)/14:1(9Z)/18:1(9Z)/26:1(9Z)); CL(14:1(11Z)/14:1(9Z)/20:0/20:1(11Z)); CL(14:1(11Z)/14:1(9Z)/20:0/20:1(13Z)); CL(14:1(11Z)/14:1(9Z)/20:0/22:0); CL(14:1(11Z)/14:1(9Z)/20:0/22:1(11Z)); CL(14:1(11Z)/14:1(9Z)/20:0/22:1(9Z)); CL(14:1(11Z)/14:1(9Z)/20:0/24:0); CL(14:1(11Z)/14:1(9Z)/20:0/24:1(11Z)); CL(14:1(11Z)/14:1(9Z)/20:0/24:1(9Z)); CL(14:1(11Z)/14:1(9Z)/20:1(11Z)/22:0); CL(14:1(11Z)/14:1(9Z)/20:1(11Z)/22:1(11Z)); CL(14:1(11Z)/14:1(9Z)/20:1(11Z)/22:1(9Z)); CL(14:1(11Z)/14:1(9Z)/20:1(11Z)/24:0); CL(14:1(11Z)/14:1(9Z)/20:1(11Z)/24:1(11Z)); CL(14:1(11Z)/14:1(9Z)/20:1(11Z)/24:1(9Z)); CL(14:1(11Z)/14:1(9Z)/20:1(13Z)/22:0); CL(14:1(11Z)/14:1(9Z)/20:1(13Z)/22:1(11Z)); CL(14:1(11Z)/14:1(9Z)/20:1(13Z)/22:1(9Z)); CL(14:1(11Z)/14:1(9Z)/20:1(13Z)/24:0); CL(14:1(11Z)/14:1(9Z)/20:1(13Z)/24:1(11Z)); CL(14:1(11Z)/14:1(9Z)/20:1(13Z)/24:1(9Z)); CL(14:1(11Z)/14:1(9Z)/22:0/22:1(11Z)); CL(14:1(11Z)/14:1(9Z)/22:0/22:1(9Z)); CL(14:1(11Z)/15:0/15:0/16:0); CL(14:1(11Z)/15:0/15:0/16:1(11Z)); CL(14:1(11Z)/15:0/15:0/16:1(9Z)); CL(14:1(11Z)/15:0/15:0/18:0); CL(14:1(11Z)/15:0/15:0/18:1(11Z)); CL(14:1(11Z)/15:0/15:0/18:1(9Z)); CL(14:1(11Z)/15:0/15:0/20:0); CL(14:1(11Z)/15:0/15:0/20:1(11Z)); CL(14:1(11Z)/15:0/15:0/20:1(13Z)); CL(14:1(11Z)/15:0/15:0/22:0); CL(14:1(11Z)/15:0/15:0/22:1(11Z)); CL(14:1(11Z)/15:0/15:0/22:1(9Z)); CL(14:1(11Z)/15:0/15:0/24:0); CL(14:1(11Z)/15:0/15:0/24:1(11Z)); CL(14:1(11Z)/15:0/15:0/24:1(9Z)); CL(14:1(11Z)/15:0/15:0/26:0); CL(14:1(11Z)/15:0/15:0/26:1(11Z)); CL(14:1(11Z)/15:0/15:0/26:1(9Z)); CL(14:1(11Z)/15:0/15:0/28:0); CL(14:1(11Z)/15:0/15:0/28:1(11Z)); CL(14:1(11Z)/15:0/15:0/28:1(9Z)); CL(14:1(11Z)/15:0/15:1(11Z)/16:0); CL(14:1(11Z)/15:0/15:1(11Z)/16:1(11Z)); CL(14:1(11Z)/15:0/15:1(11Z)/16:1(9Z)); CL(14:1(11Z)/15:0/15:1(11Z)/18:0); CL(14:1(11Z)/15:0/15:1(11Z)/18:1(11Z)); CL(14:1(11Z)/15:0/15:1(11Z)/18:1(9Z)); CL(14:1(11Z)/15:0/15:1(11Z)/20:0); CL(14:1(11Z)/15:0/15:1(11Z)/20:1(11Z)); CL(14:1(11Z)/15:0/15:1(11Z)/20:1(13Z)); CL(14:1(11Z)/15:0/15:1(11Z)/22:0); CL(14:1(11Z)/15:0/15:1(11Z)/22:1(11Z)); CL(14:1(11Z)/15:0/15:1(11Z)/22:1(9Z)); CL(14:1(11Z)/15:0/15:1(11Z)/24:0)